COG4 (SGD:S000006309)
Organism: Saccharomyces cerevisiae S288C
Type: Gene Ontology causal activity model

Annotated activities:
- COG4 acts in retrograde transport, vesicle recycling within Golgi [mutant phenotype: PMID 11703943]
- COG4 acts in intra-Golgi vesicle-mediated transport [mutant phenotype: PMID 11703943]
- COG4 has no recorded molecular function [no data found: GO_REF:0000015]
- COG4 acts in pexophagy [mutant phenotype: PMID 20065092]
- COG4 acts in macroautophagy [mutant phenotype: PMID 20065092]
- COG4 acts in cytoplasm to vacuole targeting by the Cvt pathway [mutant phenotype: PMID 20065092]
Other statements:
- COG4 (located in cytosol) [high throughput direct assay: PMID 26928762]
- COG4 (part of COG complex) [mutant phenotype: PMID 11703943]